EC 3.4.23.23: Mucorpepsin (BRENDA) (part 2 of 2)
Reaction: Hydrolysis of proteins, favouring hydrophobic residues at P1 and P1'. Clots milk. Does not accept Lys at P1, and hence does not activate trypsinogen

Kangwa, M.; Salgado, J.A.G.; Fernandez-Lahore, H.M. Identification and characterization of N-glycosylation site on a Mucor circinelloides aspartic protease expressed in Pichia pastoris effect on secretion, activity and thermo-stability (2018), AMB Express, 8, 157 .
Organisms: Mucor circinelloides, Mucor circinelloides DSM 2183
Protein: U5HT00 [Mucor circinelloides, Mucor circinelloides DSM 2183]
Substrates and products: N,N-dimethyl-casein + H2O -> L-tyrosine + ? [Mucor circinelloides, Mucor circinelloides DSM 2183]; skimmed milk + H2O -> ? [Mucor circinelloides, Mucor circinelloides DSM 2183]
Post-translational modification: glycoprotein [Mucor circinelloides]
Variants: N331Q (the mutant enzyme is not glycosylated) [Mucor circinelloides]
Subunits: x * 33000, deglycosylated protein, SDS-PAGE [Mucor circinelloides]; x * 37000, glycosylated protein, SDS-PAGE [Mucor circinelloides]
pH optimum: 3.6 [Mucor circinelloides]
Temperature optimum: 60 °C [Mucor circinelloides]
pH stability: 3.3-3.8 (the enzyme remains stable after 1 h at pH 3.3-3.6. The activity drops to about 60% and about 50% after 1 h at pH 3.7 and 3.8, respectively) [Mucor circinelloides]
Thermal stability: 50-55 °C (upon 60 min incubation period enzyme activity begins to decrease at a temperature above of 50 °C. After 1 h of incubation at 55°C, 75% of the unpurified enzyme's activity is retained) [Mucor circinelloides]
Cloning: expressed in Pichia pastoris [Mucor circinelloides]
Purification: HiTrap column chromatography [Mucor circinelloides]
Names used: aspartic protease [Mucor circinelloides]; MCAP [Mucor circinelloides]

Nascimento, T.; Sales, A.; Porto, C.; Brandao, R.; de Campos-Takaki, G.; Teixeira, J.; Porto, T.; Porto, A.; Converti, A. Purification of a fibrinolytic protease from Mucor subtilissimus UCP 1262 by aqueous two-phase systems (PEG/sulfate) (2016), J. Chromatogr. B Analyt. Technol. Biomed. Life Sci., 1025, 16-24 .
Organisms: Mucor subtilissimus, Mucor subtilissimus UCP 1262
Substrates and products: Fibrin + H2O -> ? [Mucor subtilissimus, Mucor subtilissimus UCP 1262]; Gly-L-Arg-4-nitroanilide + H2O -> ? [Mucor subtilissimus, Mucor subtilissimus UCP 1262]; Nalpha-benzoyl-DL-Arg-4-nitroanilide + H2O -> ? [Mucor subtilissimus, Mucor subtilissimus UCP 1262]; succinyl-L-Ala-Ala-Pro-L-Phe-4-nitroanilide + H2O -> ? (selective substrate) [Mucor subtilissimus, Mucor subtilissimus UCP 1262]
Metals and ions: Ca2+ (119.09% activity at 2.5 mM) [Mucor subtilissimus]; Mg2+ (110.91% activity at 10 mM) [Mucor subtilissimus]; Mn2+ (109.31% activity at 2.5 mM) [Mucor subtilissimus]; not influenced by K+ [Mucor subtilissimus]
Inhibitors (-): 2-mercaptoethanol (97.7% residual activity at 5 mM) [Mucor subtilissimus]; Co2+ (54.09% residual activity at 10 mM) [Mucor subtilissimus]; Fe2+ (52.95% residual activity at 10 mM) [Mucor subtilissimus]; Mg2+ (92.73% residual activity at 5 mM) [Mucor subtilissimus]; not inhibited by EDTA and iodoacetic acid [Mucor subtilissimus]; Na+ (91.59% residual activity at 2.5 mM) [Mucor subtilissimus]; pepstatin A (91.3% residual activity at 5 mM) [Mucor subtilissimus]; phenylmethylsulfonyl fluoride (complete inhibition at 5 mM) [Mucor subtilissimus]; Zn2+ (30% residual activity at 10 mM) [Mucor subtilissimus]
Subunits: x * 97000, SDS-PAGE [Mucor subtilissimus]
Temperature optimum: 37 °C [Mucor subtilissimus]
Temperature range: 10-60 °C (more than 85% activity between 10 and 60°C) [Mucor subtilissimus]
pI: 5.4 (isoelectric focusing) [Mucor subtilissimus]
Thermal stability: 37 °C (at 37°C, the enzyme residual activity is 94 and 68% of the initial one after 120 and 150 min of incubation, respectively) [Mucor subtilissimus]
Purification: partially purified by 30% (w/v) polyethylene glycol/ 13.2% (w/v) sodium sulfate aqueous two-phase systems [Mucor subtilissimus]
Names used: fibrinolytic enzyme [Mucor subtilissimus]

Yuqiu, L.; Tanhu, T.; Da, L.; Zhoulin, L.; Yanping, C.; Yuanyuan, J.; Xiangying, L.; Jinghui, W.; Qiyun, L. Screening and characterization of a mutant fungal aspartic proteinase from Mucor pusillus (2015), Open Biotechnol. J., 9, 119-126 .
Organisms: Rhizomucor pusillus
Substrates and products: casein + H2O -> ?; skimmed milk + H2O -> ?
Metals and ions: Ca2+ (218.8% activity at 5 mM); K+ (117.3% activity at 5 mM); Mg2+ (106.8% activity at 5 mM); Mn2+ (120.7% activity at 5 mM)
Inhibitors (-): 1,10-phenanthroline (complete inhibition at 1 mM); Aprotinin (72.6% residual activity at 1 mM); EDTA (71.1% residual activity at 50 mM); Fe2+ (87.7% residual activity at 5 mM); Fe3+ (85.8% residual activity at 5 mM); leupeptin (96.5% residual activity at 0.2 mM); not inhibited by Cu2+ and Na+; Ni2+ (47.8% residual activity at 5 mM); pepstatin A (24.5% residual activity at 0.05 mM); phenylmethylsulfonyl fluoride (93.1% residual activity at 1 mM); Zn2+ (85.5% residual activity at 5 mM)
Variants: A101T (the proteolytic activity of the mutant is similar to the non-mutant enzyme. The milk clotting activity of the mutant is increased compared to the non-mutant enzyme); A101T/G186D (the proteolytic activity of the mutant is similar to the non-mutant enzyme. The milk clotting activity of the mutant is increased compared to the non-mutant enzyme); E13A (the proteolytic activity of the mutant decreases remarkably to almost a half of that of non-mutant enzyme); E13D (the proteolytic activity of the mutant decreases remarkably to almost a half of that of non-mutant enzyme); E13P (the proteolytic activity of the mutant decreases remarkably to almost a half of that of non-mutant enzyme); E13Q (the proteolytic activity of the mutant decreases remarkably to almost a half of that of non-mutant enzyme); G186D (the proteolytic activity of the mutant is similar to the non-mutant enzyme. The milk clotting activity of the mutant is increased compared to the non-mutant enzyme); G186D/E13D (the mutant shows a significant milk-clotting activity. The mutant rennet can decrease hydrolysis of protein during ripening of cheese. The mutant has a reduction in thermostability along with a sharp decrease in proteolytic activity); G186D/E13Q (the mutant has a reduction in thermostability along with a sharp decrease in proteolytic activity); G186D/E13Q (the mutant shows a significant milk-clotting activity. The mutant rennet can decrease hydrolysis of protein during ripening of cheese. The mutant has a reduction in thermostability along with a sharp decrease in proteolytic activity)
Subunits: x * 44000, SDS-PAGE
pH optimum: 5.5
pH range: 5-7 (about 85% activity at pH 5.0, 100% activity at pH 5.5, about 90% activity at pH 6.0, about 65% activity at pH 6.5, about 40% activity at pH 7.0)
Temperature optimum: 60 °C (purified mutant G186D/E13D and non-mutant enzymes act optimally at 60°C and later, they start losing their activity rapidly leading to complete inactivation at 75°C)
Thermal stability: 55 °C (the wild type enzyme retains 88.6% activity after 60 min at 55°C. Mutant enzyme G186D/E13D loses 30% of its activity after 50 min at 55°C)
Cloning: expressed in Pichia pastoris GS115 cells
Purification: ammonium sulfate precipitation, DEAE-52 column chromatography and Sephadex G-100 gel filtration
Names used: Aspartic proteinase; MPR; Mucor rennin